Pathway figure: Mechanism of action of Gal-3 in the A-ED through the TLR4/MyD88/NFKB pathway
Paper: Galectin-3 is involved in inflammation and fibrosis in arteriogenic erectile dysfunction via the TLR4/MyD88/NF-κB pathway. Guanbo Wang, et al. Cell Death Discov. 2024;10(NA). PMC10879531, F6
Automatic matches of the figure's words to Homo sapiens gene names (unchecked): TLR4, MYD88, TNF

Caption: A cuff and high-fat diet caused vascular remodeling and decreased penile blood flow, which in turn upregulated Gal-3 expression and activated the TLR4/MyD88/NF-κB signaling pathway. These changes further caused endothelial dysfunction, inflammation, and fibrosis. This eventually led to A-ED. The Gal-3 inhibitor MCP reversed these phenomena
